Ortholog: gram-negative bacteria-binding protein 3
KEGG ortholog K20692
Symbol: GNBP3

[Pathways]
- Toll and Imd signaling pathway (map04624)

[Genes in model organisms]
- Drosophila melanogaster (fruit fly): GNBP3

[Cross-references]
- GO: 0001530 0001872
- CAZy: CBM39 GH16

[References]
- Kim YS et al. Gram-negative bacteria-binding protein, a pattern recognition receptor for lipopolysaccharide and beta-1,3-glucan that mediates the signaling for the induction of innate immune genes in Drosophila melanogaster cells. J Biol Chem 275:32721-7 (2000) doi:10.1074/jbc.M003934200
